Reaction: (7aS)-7a-Methyl-1,5-dioxo-2,3,5,6,7,7a-hexahydro-1H-indene-4-carboxyl-CoA + H2O <=> (3R)-2-(2-carboxyethyl)-3-methyl-6-oxocyclohex-1-ene-1-carboxyl-CoA
KEGG reaction R13481

## Equation
(7aS)-7a-Methyl-1,5-dioxo-2,3,5,6,7,7a-hexahydro-1H-indene-4-carboxyl-CoA + H2O <=> (3R)-2-(2-carboxyethyl)-3-methyl-6-oxocyclohex-1-ene-1-carboxyl-CoA

## Compounds
  H2O (C00001, H2O)
  (7aS)-7a-Methyl-1,5-dioxo-2,3,5,6,7,7a-hexahydro-1H-indene-4-carboxyl-CoA (C23009, C32H46N7O19P3S)
  (3R)-2-(2-carboxyethyl)-3-methyl-6-oxocyclohex-1-ene-1-carboxyl-CoA (C23020, C32H48N7O20P3S)

## Pathways
  Steroid degradation (map00984)

## Enzymes
  (EC 4.1.-.-)

## Orthologs
  HIEC-CoA hydrolase (scdY, echA20, K28227)

## Comment
  HIEC-CoA hydrolase

## References
  Horinouchi M et al. Steroid Degradation in Comamonas testosteroni TA441: Identification of  Metabolites and the Genes Involved in the Reactions Necessary before D-Ring  Cleavage. Appl Environ Microbiol 84 (2018) PMID:30194104
  Crowe AM et al. Catabolism of the Last Two Steroid Rings in Mycobacterium tuberculosis and Other  Bacteria. mBio 8 (2017) PMID:28377529
